Perhexiline
Homo sapiens, Comparative Toxicogenomics Database, MeSH D010480

Perhexiline results in increased expression of mRNA:
- ASAH1, DEPP1, FABP1, FNDC4, GDPD3, HPN, LSS, NR0B2, SERPINA3, WIPI1 (PMID 15342952)
- ASNS, INHBE, NUPR1, SLC2A3 (PMID 17175557)
- TMPRSS2 (PMID 32808185)

Perhexiline results in decreased expression of mRNA:
- SLC2A3, TAGLN (PMID 15342952)
- AP1S1 (PMID 17175557)

Perhexiline results in decreased activity of protein:
- ABCB4 (PMID 28437613)

Perhexiline binds to protein:
- KCNH2 (PMID 18701618)

Interactions in context:
- CYP2D6 protein inhibits the reaction [[perhexiline maleate results in increased abundance of Perhexiline] which results in increased expression of ATF4 mRNA] (PMID 36083301)
- [perhexiline maleate results in increased abundance of Perhexiline] which results in increased expression of ATF4 mRNA (PMID 36083301)
- CYP2D6 protein inhibits the reaction [[perhexiline maleate results in increased abundance of Perhexiline] which results in increased expression of ATF6 mRNA] (PMID 36083301)
- [perhexiline maleate results in increased abundance of Perhexiline] which results in increased expression of ATF6 mRNA (PMID 36083301)
- CYP1A2 protein results in increased hydroxylation of [perhexiline maleate results in increased abundance of Perhexiline] (PMID 36083301)
- CYP1A2 protein results in increased metabolism of [perhexiline maleate results in increased abundance of Perhexiline] (PMID 36083301)
- Perhexiline inhibits the reaction [Tetrachlorodibenzodioxin results in increased activity of CYP1A2 protein] (PMID 18493746)
- CYP2C19 protein results in increased hydroxylation of [perhexiline maleate results in increased abundance of Perhexiline] (PMID 36083301)
- CYP2C19 protein results in increased metabolism of [perhexiline maleate results in increased abundance of Perhexiline] (PMID 36083301)
- CYP2D6 protein inhibits the reaction [[perhexiline maleate results in increased abundance of Perhexiline] which results in increased expression of DDIT3 mRNA] (PMID 36083301)
- CYP2D6 protein inhibits the reaction [[perhexiline maleate results in increased abundance of Perhexiline] which results in increased expression of DDIT3 protein] (PMID 36083301)
- CYP2D6 protein inhibits the reaction [[perhexiline maleate results in increased abundance of Perhexiline] which results in increased expression of EIF2AK3 mRNA] (PMID 36083301)
- CYP2D6 protein inhibits the reaction [[perhexiline maleate results in increased abundance of Perhexiline] which results in increased expression of ERN1 mRNA] (PMID 36083301)
- CYP2D6 protein results in decreased susceptibility to Perhexiline (PMID 28762043)
- CYP2D6 protein results in increased hydroxylation of [perhexiline maleate results in increased abundance of Perhexiline] (PMID 36083301)
- CYP3A4 protein results in increased hydroxylation of [perhexiline maleate results in increased abundance of Perhexiline] (PMID 36083301)
- CYP3A4 protein results in increased metabolism of [perhexiline maleate results in increased abundance of Perhexiline] (PMID 36083301)
- [perhexiline maleate results in increased abundance of Perhexiline] which results in increased expression of DDIT3 mRNA (PMID 36083301)
- [perhexiline maleate results in increased abundance of Perhexiline] which results in increased expression of DDIT3 protein (PMID 36083301)
- [perhexiline maleate results in increased abundance of Perhexiline] which results in increased expression of EIF2AK3 mRNA (PMID 36083301)
- Perhexiline promotes the reaction [EIF4E protein binds to EIF4EBP1 protein] (PMID 19771169)
- Perhexiline inhibits the reaction [MTOR protein results in increased phosphorylation of EIF4EBP1 protein] (PMID 19771169)
- [perhexiline maleate results in increased abundance of Perhexiline] which results in increased expression of ERN1 mRNA (PMID 36083301)
- Perhexiline inhibits the reaction [SLC22A2 protein results in increased uptake of 4-(4-dimethylaminostyryl)-1-methylpyridinium] (PMID 21599003)

Effects on cell and tissue processes:
- CYP2D6 protein inhibits the reaction [[[perhexiline maleate results in increased abundance of Perhexiline] which affects ATP metabolic process] which results in decreased abundance of Adenosine Triphosphate], in Hep G2 Cells (PMID 36083301)
- [perhexiline maleate results in increased abundance of Perhexiline] which affects ATP metabolic process, in Hepatocytes, Cells, Cultured (PMID 36083301)
- [perhexiline maleate results in increased abundance of Perhexiline] which affects ATP metabolic process, in Hep G2 Cells (PMID 36083301)
- [[perhexiline maleate results in increased abundance of Perhexiline] which affects ATP metabolic process] which results in decreased abundance of Adenosine Triphosphate, in Hepatocytes, Cells, Cultured (PMID 36083301)
- [[perhexiline maleate results in increased abundance of Perhexiline] which affects ATP metabolic process] which results in decreased abundance of Adenosine Triphosphate, in Hep G2 Cells (PMID 36083301)
- Quinidine inhibits the reaction [CYP2D6 protein inhibits the reaction [[[perhexiline maleate results in increased abundance of Perhexiline] which affects ATP metabolic process] which results in decreased abundance of Adenosine Triphosphate]], in Hep G2 Cells (PMID 36083301)
- CYP2D6 protein inhibits the reaction [[perhexiline maleate results in increased abundance of Perhexiline] which results in increased cell death], in Hep G2 Cells (PMID 36083301)
- [perhexiline maleate results in increased abundance of Perhexiline] which results in increased cell death, in Hep G2 Cells (PMID 36083301)
- Quinidine inhibits the reaction [CYP2D6 protein inhibits the reaction [[perhexiline maleate results in increased abundance of Perhexiline] which results in increased cell death]], in Hep G2 Cells (PMID 36083301)
- CYP2D6 protein affects the reaction [Galactose promotes the reaction [[perhexiline maleate results in increased abundance of Perhexiline] which results in decreased cellular metabolic process]], in Hep G2 Cells (PMID 36083301)
- CYP2D6 protein inhibits the reaction [[perhexiline maleate results in increased abundance of Perhexiline] which results in decreased cellular metabolic process], in Hep G2 Cells (PMID 36083301)
- CYP3A4 protein affects the reaction [Galactose promotes the reaction [[perhexiline maleate results in increased abundance of Perhexiline] which results in decreased cellular metabolic process]], in Hep G2 Cells (PMID 36083301)
- Galactose promotes the reaction [[perhexiline maleate results in increased abundance of Perhexiline] which results in decreased cellular metabolic process], in Hep G2 Cells (PMID 36083301)
- [perhexiline maleate results in increased abundance of Perhexiline] which results in decreased cellular metabolic process, in Hep G2 Cells (PMID 36083301)
- Quinidine inhibits the reaction [CYP2D6 protein inhibits the reaction [[perhexiline maleate results in increased abundance of Perhexiline] which results in decreased cellular metabolic process]], in Hep G2 Cells (PMID 36083301)
- CYP2D6 protein inhibits the reaction [[perhexiline maleate results in increased abundance of Perhexiline] which results in increased cysteine-type endopeptidase activity], in Hep G2 Cells (PMID 36083301)
- [perhexiline maleate results in increased abundance of Perhexiline] which results in increased cysteine-type endopeptidase activity, in Hep G2 Cells (PMID 36083301)
- Perhexiline results in increased lipid biosynthetic process, in Hepatocytes, Cell Line, Tumor (PMID 27089845)
- Perhexiline results in increased positive regulation of apoptotic process, in Hep G2 Cells (PMID 28762043)
- CYP2D6 protein inhibits the reaction [Perhexiline results in increased positive regulation of cell death], in Hep G2 Cells (PMID 28762043)
- Perhexiline results in increased positive regulation of cytosolic calcium ion concentration, in Hep G2 Cells (PMID 28762043)
- CYP2D6 protein inhibits the reaction [Perhexiline results in increased positive regulation of lipid storage], in Hep G2 Cells (PMID 28762043)
- Perhexiline results in decreased positive regulation of mitochondrial membrane potential, in Hep G2 Cells (PMID 28762043)
- Perhexiline results in increased positive regulation of reactive oxygen species biosynthetic process, in Hep G2 Cells (PMID 28762043)
- CYP2D6 protein inhibits the reaction [Perhexiline results in increased positive regulation of superoxide anion generation], in Hep G2 Cells, Mitochondria (PMID 28762043)
- Perhexiline results in increased positive regulation of superoxide anion generation, in Hep G2 Cells, Mitochondria (PMID 28762043)
- CYP2D6 protein inhibits the reaction [[perhexiline maleate results in increased abundance of Perhexiline] which affects regulation of mitochondrial membrane potential], in Hep G2 Cells, Mitochondria (PMID 36083301)
- CYP3A4 protein inhibits the reaction [[perhexiline maleate results in increased abundance of Perhexiline] which affects regulation of mitochondrial membrane potential], in Hep G2 Cells, Mitochondria (PMID 36083301)
- [perhexiline maleate results in increased abundance of Perhexiline] which affects regulation of mitochondrial membrane potential, in Hep G2 Cells, Mitochondria (PMID 36083301)
